Xanthotoxol (cpd00625) in ModelSEED biochemistry

formula C11H6O4, charge 0, mass 202.0; SMILES O=c1ccc2cc3ccoc3c(O)c2o1; InChIKey JWVYQQGERKEAHW-UHFFFAOYSA-N

Synonyms: 8-Hydroxyfuranocoumarin; 8-Hydroxypsoralen; 9-hydroxy-7H-furo[3,2-g]chromen-7-one

KEGG C00841; MetaCyc CPD-13041; ChEBI 15709

Formed in:
- O2 + Ficusin + reduced [NADPH--hemoprotein reductase] <=> H2O + H+ + Xanthotoxol + oxidized [NADPH--hemoprotein reductase] (rxn56548)
Consumed in:
- S-Adenosyl-L-methionine + Xanthotoxol <=> S-Adenosyl-homocysteine + H+ + Methoxsalen (rxn02136, EC 2.1.1.70, 2.1.1.93)